MNXR202279: reaction in the MetaNetX namespace

Reaction: AH2 (MNXM1105763) + (9Z,12Z)-octadecadienoate (MNXM1108069) + O2 (MNXM735438) = A (MNXM35) + (9R)-hydroxy-(10E,12Z)-octadecadienoate (MNXM39481) + H2O (WATER)
Not balanced or not checked.

The same reaction in each source database:
- Rhea 75447: (9Z,12Z)-octadecadienoate + AH2 + O2 = (9R)-hydroxy-(10E,12Z)-octadecadienoate + A + H2O
